Pathway figure: 3B,23-Dihydroxy-12-ene-28-ursolic Acid Isolated from Cyclocarya paliurus Alleviates NLRP3 Inflammasome-Mediated Gout via PI3K-AKT-mTOR-Dependent Autophagy
Paper: 3β,23-Dihydroxy-12-ene-28-ursolic Acid Isolated from Cyclocarya paliurus Alleviates NLRP3 Inflammasome-Mediated Gout via PI3K-AKT-mTOR-Dependent Autophagy. Dongxiao Lou, et al. Evid Based Complement Alternat Med. 2022;2022:5541232. PMC8763513, F10
Text mining of the figure suggests these Homo sapiens genes: TXNIP, NLRP3, MTOR, IL16

Caption: Schematic diagram of the molecular mechanism of compound 2 in treating against gout. LPS could induce upregulation of NLRP3 and pro-IL-1β through the activation of transcriptional factor NF-κB. MSU caused release of reactive oxygen species, resulting in the release of thioredoxin interaction protein (TXNIP) from thioredoxin (TRX) and subsequently to NLRP3 inflammasome activation. Besides, activated caspase-1 promoted IL-1β production by cleaving pro-IL-1β. Compound 2 inhibited the PI3K/AKT/mTOR pathway and induced autophagy activation, which attenuated ROS production and caused the activation of NLRP3 inflammation to be suppressed. In summary, compound 2 alleviated LPS plus MSU-induced gout inflammatory response by inhibiting NLRP3 inflammasome activation via PI3K-AKT-mTOR-dependent autophagy induction.
